Fatty acid oxidation in Homo sapiens (part 8 of 8)
Subsystem of Recon3D flux-consistent model, a genome-scale metabolic model of Homo sapiens, version 3.01. It holds 961 reactions and 90 genes.

837. Enoyl Coenzyme A Hydratase (HMR_3335), EC 4.2.1.17
   Water + Trans,Cis-2,13-Docosadienoyl Coenzyme A → 3(S)-Hydroxy-13Cis-Docosenoyl Coenzyme A  (peroxisome)
   Genes: EHHADH

838. 3-Hydroxyacyl Coenzyme A Dehydrogenase (HMR_3336), EC 1.1.1.35, 1.1.1.211
   Nicotinamide Adenine Dinucleotide + 3(S)-Hydroxy-13Cis-Docosenoyl Coenzyme A → Proton + Nicotinamide Adenine Dinucleotide - Reduced + 3-Oxo-13Cis-Docosenoyl Coenzyme A  (peroxisome)
   Genes: EHHADH or HSD17B4

839. Acetyl Coenzyme A C-Acyltransferase (HMR_3337), EC 2.3.1.16
   Coenzyme A + 3-Oxo-13Cis-Docosenoyl Coenzyme A → Acetyl Coenzyme A + 11Z-Eicosenoyl Coenzyme A  (peroxisome)
   Genes: ACAA1 or MYO5B

840. Acyl Coenzyme A Oxidase (HMR_3338), EC 1.3.3.6
   Oxygen + 11Z-Eicosenoyl Coenzyme A → Hydrogen Peroxide + Trans,Cis-2,11-Eicosadienoyl Coenzyme A  (peroxisome)
   Genes: ACOX3 or ACOX1

841. Enoyl Coenzyme A Hydratase (HMR_3339), EC 4.2.1.17
   Water + Trans,Cis-2,11-Eicosadienoyl Coenzyme A → 3(S)-Hydroxy-11-Cis-Eicosenoyl Coenzyme A  (peroxisome)
   Genes: EHHADH

842. 3-Hydroxyacyl Coenzyme A Dehydrogenase (HMR_3340), EC 1.1.1.35, 1.1.1.211
   Nicotinamide Adenine Dinucleotide + 3(S)-Hydroxy-11-Cis-Eicosenoyl Coenzyme A → Proton + Nicotinamide Adenine Dinucleotide - Reduced + 3-Oxo-11-Cis-Eicosenoyl Coenzyme A  (peroxisome)
   Genes: EHHADH or HSD17B4

843. Acetyl Coenzyme A C-Acyltransferase (HMR_3341), EC 2.3.1.16
   Coenzyme A + 3-Oxo-11-Cis-Eicosenoyl Coenzyme A → Acetyl Coenzyme A + Octadecenoyl Coenzyme A (N-C18:1 Coenzyme A)  (peroxisome)
   Genes: ACAA1 or MYO5B

844. HMR 3396 (HMR_3396), EC 1.1.1.35, 1.1.1.211
   7 Water + 7 Nicotinamide Adenine Dinucleotide + 7 Coenzyme A + 6 Flavin Adenine Dinucleotide Oxidized + 10Z-Heptadecenoyl Coenzyme A → 7 Proton + 7 Nicotinamide Adenine Dinucleotide - Reduced + 7 Acetyl Coenzyme A + Propanoyl Coenzyme A + 6 Flavin Adenine Dinucleotide Reduced  (mitochondrion)

845. HMR 3397 (HMR_3397), EC 2.3.1.16
   7 Water + 7 Nicotinamide Adenine Dinucleotide + 7 Coenzyme A + 6 Flavin Adenine Dinucleotide Oxidized + 9Z-Heptadecenoyl Coenzyme A → 7 Proton + 7 Nicotinamide Adenine Dinucleotide - Reduced + 7 Acetyl Coenzyme A + Propanoyl Coenzyme A + 6 Flavin Adenine Dinucleotide Reduced  (mitochondrion)

846. Enoyl Coenzyme A Hydratase (HMR_3398), EC 4.2.1.17, 1.1.1.35, 1.1.1.211, 1.3.8.7, 1.3.8.8, 1.3.8.9, 2.3.1.16
   6 Water + 6 Nicotinamide Adenine Dinucleotide + 6 Coenzyme A + 5 Flavin Adenine Dinucleotide Oxidized + 9E-Tetradecenoyl Coenzyme A → 6 Proton + 6 Nicotinamide Adenine Dinucleotide - Reduced + 7 Acetyl Coenzyme A + 5 Flavin Adenine Dinucleotide Reduced  (mitochondrion)
   Genes: ACAA1 or HSD17B10 or ACADVL or HADHA or ACADL or ACADM or ECHS1 or HADHB or HADH or ACAA2 or ACAD9

847. Enoyl Coenzyme A Hydratase (HMR_3406), EC 4.2.1.17, 1.1.1.35, 1.1.1.211, 1.3.8.7, 1.3.8.8, 1.3.8.9, 2.3.1.16
   8 Water + 8 Nicotinamide Adenine Dinucleotide + 8 Coenzyme A + 7 Flavin Adenine Dinucleotide Oxidized + 13Z-Octadecenoyl Coenzyme A → 8 Proton + 8 Nicotinamide Adenine Dinucleotide - Reduced + 9 Acetyl Coenzyme A + 7 Flavin Adenine Dinucleotide Reduced  (mitochondrion)
   Genes: ACAA1 or HSD17B10 or ACADVL or HADHA or ACADL or ACADM or ECHS1 or HADHB or HADH or ACAA2 or ACAD9

848. Enoyl Coenzyme A Hydratase (HMR_3407), EC 4.2.1.17, 1.1.1.35, 1.1.1.211, 1.3.8.7, 1.3.8.8, 1.3.8.9, 2.3.1.16
   8 Water + 8 Nicotinamide Adenine Dinucleotide + 8 Coenzyme A + 7 Flavin Adenine Dinucleotide Oxidized + 9E-Octadecenoic Acid → 8 Proton + 8 Nicotinamide Adenine Dinucleotide - Reduced + 9 Acetyl Coenzyme A + 7 Flavin Adenine Dinucleotide Reduced  (mitochondrion)
   Genes: ACAA1 or HSD17B10 or ACADVL or HADHA or ACADL or ACADM or ECHS1 or HADHB or HADH or ACAA2 or ACAD9

849. Enoyl Coenzyme A Hydratase (HMR_3408), EC 4.2.1.17, 1.1.1.35, 1.1.1.211, 1.3.8.7, 1.3.8.8, 1.3.8.9, 2.3.1.16
   8 Water + 8 Nicotinamide Adenine Dinucleotide + 8 Coenzyme A + 7 Flavin Adenine Dinucleotide Oxidized + 7Z-Octadecenoyl Coenzyme A → 8 Proton + 8 Nicotinamide Adenine Dinucleotide - Reduced + 9 Acetyl Coenzyme A + 7 Flavin Adenine Dinucleotide Reduced  (mitochondrion)
   Genes: ACAA1 or HSD17B10 or ACADVL or HADHA or ACADL or ACADM or ECHS1 or HADHB or HADH or ACAA2 or ACAD9

850. Enoyl Coenzyme A Hydratase (HMR_3411), EC 4.2.1.17, 1.1.1.35, 1.1.1.211, 1.3.8.7, 1.3.8.8, 1.3.8.9, 2.3.1.16
   9 Water + 9 Nicotinamide Adenine Dinucleotide + 9 Coenzyme A + 8 Flavin Adenine Dinucleotide Oxidized + 9Z-Eicosenoyl Coenzyme A → 9 Proton + 9 Nicotinamide Adenine Dinucleotide - Reduced + 10 Acetyl Coenzyme A + 8 Flavin Adenine Dinucleotide Reduced  (mitochondrion)
   Genes: ACAA1 or HSD17B10 or ACADVL or HADHA or ACADL or ACADM or ECHS1 or HADHB or HADH or ACAA2 or ACAD9

851. Enoyl Coenzyme A Hydratase (HMR_3413), EC 4.2.1.17, 1.1.1.35, 1.1.1.211, 1.3.8.7, 1.3.8.8, 1.3.8.9, 2.3.1.16
   9 Water + 9 Nicotinamide Adenine Dinucleotide + 9 Coenzyme A + 7 Flavin Adenine Dinucleotide Oxidized + 8Z,11Z-Eicosadienoyl Coenzyme A → 9 Proton + 9 Nicotinamide Adenine Dinucleotide - Reduced + 10 Acetyl Coenzyme A + 7 Flavin Adenine Dinucleotide Reduced  (mitochondrion)
   Genes: ACAA1 or HSD17B10 or ACADVL or HADHA or ACADL or ACADM or ECHS1 or HADHB or HADH or ACAA2 or ACAD9

852. Enoyl Coenzyme A Hydratase (HMR_3414), EC 4.2.1.17, 1.1.1.35, 1.1.1.211, 1.3.8.7, 1.3.8.8, 1.3.8.9, 2.3.1.16
   9 Water + 9 Nicotinamide Adenine Dinucleotide + 9 Coenzyme A + 6 Flavin Adenine Dinucleotide Oxidized + 5Z,8Z,11Z-Eicosatrienoyl Coenzyme A → 9 Proton + 9 Nicotinamide Adenine Dinucleotide - Reduced + 10 Acetyl Coenzyme A + 6 Flavin Adenine Dinucleotide Reduced  (mitochondrion)
   Genes: ACAA1 or HSD17B10 or ACADVL or HADHA or ACADL or ACADM or ECHS1 or HADHB or HADH or ACAA2 or ACAD9

853. Enoyl Coenzyme A Hydratase (HMR_3416), EC 4.2.1.17, 1.1.1.35, 1.1.1.211, 1.3.8.7, 1.3.8.8, 1.3.8.9, 2.3.1.16
   10 Water + 10 Nicotinamide Adenine Dinucleotide + 10 Coenzyme A + 9 Flavin Adenine Dinucleotide Oxidized + 11Z-Docosenoyl Coenzyme A → 10 Proton + 10 Nicotinamide Adenine Dinucleotide - Reduced + 11 Acetyl Coenzyme A + 9 Flavin Adenine Dinucleotide Reduced  (mitochondrion)
   Genes: ACAA1 or HSD17B10 or ACADVL or HADHA or ACADL or ACADM or ECHS1 or HADHB or HADH or ACAA2 or ACAD9

854. Enoyl Coenzyme A Hydratase (HMR_3423), EC 4.2.1.17, 1.1.1.35, 1.1.1.211, 1.3.8.7, 1.3.8.8, 1.3.8.9, 2.3.1.16
   9 Water + 9 Nicotinamide Adenine Dinucleotide + 9 Coenzyme A + 7 Flavin Adenine Dinucleotide Oxidized + (11Z,14Z)-Icosadienoyl Coenzyme A → 9 Proton + 9 Nicotinamide Adenine Dinucleotide - Reduced + 10 Acetyl Coenzyme A + 7 Flavin Adenine Dinucleotide Reduced  (mitochondrion)
   Genes: ACAA1 or HSD17B10 or ACADVL or HADHA or ACADL or ACADM or ECHS1 or HADHB or HADH or ACAA2 or ACAD9

855. Enoyl Coenzyme A Hydratase (HMR_3424), EC 4.2.1.17, 1.1.1.35, 1.1.1.211, 1.3.8.7, 1.3.8.8, 1.3.8.9, 2.3.1.16
   10 Water + 10 Nicotinamide Adenine Dinucleotide + 10 Coenzyme A + 8 Flavin Adenine Dinucleotide Oxidized + 13Z,16Z-Docosadienoyl Coenzyme A → 10 Proton + 10 Nicotinamide Adenine Dinucleotide - Reduced + 11 Acetyl Coenzyme A + 8 Flavin Adenine Dinucleotide Reduced  (mitochondrion)
   Genes: ACAA1 or HSD17B10 or ACADVL or HADHA or ACADL or ACADM or ECHS1 or HADHB or HADH or ACAA2 or ACAD9

856. Enoyl Coenzyme A Hydratase (HMR_3425), EC 4.2.1.17, 1.1.1.35, 1.1.1.211, 1.3.8.7, 1.3.8.8, 1.3.8.9, 2.3.1.16
   10 Water + 10 Nicotinamide Adenine Dinucleotide + 10 Coenzyme A + 7 Flavin Adenine Dinucleotide Oxidized + 10Z,13Z,16Z-Docosatrienoyl Coenzyme A → 10 Proton + 10 Nicotinamide Adenine Dinucleotide - Reduced + 11 Acetyl Coenzyme A + 7 Flavin Adenine Dinucleotide Reduced  (mitochondrion)
   Genes: ACAA1 or HSD17B10 or ACADVL or HADHA or ACADL or ACADM or ECHS1 or HADHB or HADH or ACAA2 or ACAD9

857. Enoyl Coenzyme A Hydratase (HMR_3431), EC 4.2.1.17, 1.1.1.35, 1.1.1.211, 1.3.8.7, 1.3.8.8, 1.3.8.9, 2.3.1.16
   9 Water + 9 Nicotinamide Adenine Dinucleotide + 9 Coenzyme A + 6 Flavin Adenine Dinucleotide Oxidized + 11Z,14Z,17Z-Eicosatrienoyl Coenzyme A → 9 Proton + 9 Nicotinamide Adenine Dinucleotide - Reduced + 10 Acetyl Coenzyme A + 6 Flavin Adenine Dinucleotide Reduced  (mitochondrion)
   Genes: ACAA1 or HSD17B10 or ACADVL or HADHA or ACADL or ACADM or ECHS1 or HADHB or HADH or ACAA2 or ACAD9

858. Enoyl Coenzyme A Hydratase (HMR_3432), EC 4.2.1.17, 1.1.1.35, 1.1.1.211, 1.3.8.7, 1.3.8.8, 1.3.8.9, 2.3.1.16
   10 Water + 10 Nicotinamide Adenine Dinucleotide + 10 Coenzyme A + 7 Flavin Adenine Dinucleotide Oxidized + 13Z,16Z,19Z-Docosatrienoyl Coenzyme A → 10 Proton + 10 Nicotinamide Adenine Dinucleotide - Reduced + 11 Acetyl Coenzyme A + 7 Flavin Adenine Dinucleotide Reduced  (mitochondrion)
   Genes: ACAA1 or HSD17B10 or ACADVL or HADHA or ACADL or ACADM or ECHS1 or HADHB or HADH or ACAA2 or ACAD9

859. Enoyl Coenzyme A Hydratase (HMR_3433), EC 4.2.1.17, 1.1.1.35, 1.1.1.211, 1.3.8.7, 1.3.8.8, 1.3.8.9, 2.3.1.16
   10 Water + 10 Nicotinamide Adenine Dinucleotide + 10 Coenzyme A + 6 Flavin Adenine Dinucleotide Oxidized + 10Z,13Z,16Z,19Z-Docosatetraenoyl Coenzyme A → 10 Proton + 10 Nicotinamide Adenine Dinucleotide - Reduced + 11 Acetyl Coenzyme A + 6 Flavin Adenine Dinucleotide Reduced  (mitochondrion)
   Genes: ACAA1 or HSD17B10 or ACADVL or HADHA or ACADL or ACADM or ECHS1 or HADHB or HADH or ACAA2 or ACAD9

860. Electron Transfer Flavoprotein (ETF)
   Flavin Adenine Dinucleotide Reduced + Electron Transfer Flavoprotein Oxidized → Flavin Adenine Dinucleotide Oxidized + Electron Transfer Flavoprotein Reduced  (mitochondrion)
   Genes: (ETFB and ETFA) or (ETFB and ETFA)
   Evidence: PMID 3170610, 7601336
   Note: TV (5/4/05) Voet p.571

861. Electron Transfer Flavoprotein-Ubiquinone Oxidoreductase (ETFQO), EC 1.5.5.1
   Ubiquinone-10 + Electron Transfer Flavoprotein Reduced → Ubiquinol-10 + Electron Transfer Flavoprotein Oxidized  (mitochondrion)
   Genes: ETFDH
   Evidence: PMID 10444348, 12049629
   Note: TV Ruzicka F, JBC, 1977

862. Fatty-Acid- Coenzyme A Ligase (FACOAL150), EC 6.2.1.3
   Adenosine Triphosphate + Coenzyme A + Pentadecanoic Acid → Adenosine Monophosphate + Diphosphate + Pentadecanoyl Coenzyme A  (cytosol)
   Genes: ACSL4 or ACSL1 or ACSL3 or ACSL3
   Evidence: PMID 15292367

863. Palmitoyl Coenzyme A Hydrolase (HMR_0214), EC 3.1.2.2
   Water + Pentadecanoyl Coenzyme A → Proton + Coenzyme A + Pentadecanoic Acid  (cytosol)
   Genes: ACOT7 or ACOT2 or BAAT or ACOT4 or ACOT1 or ACOT6 or LOC344967

864. C160 Fatty Acid Activation (FACOAL160i), EC 6.2.1.3
   Adenosine Triphosphate + Coenzyme A + Hexadecanoate (N-C16:0) → Adenosine Monophosphate + Diphosphate + Palmitoyl Coenzyme A (N-C16:0 Coenzyme A)  (cytosol)
   Genes: ACSL3 or ACSL5 or ACSL1 or ACSL3 or ACSL4 or ACSBG2
   Evidence: PMID 1531127
   Note: TV catalyzed by acyl-CoA synthetases

865. Hydrolysis of Hexadecenoyl Coenzyme A (N-C16:1CoA) to Hexadecanoate (HDCAc), EC 3.1.2.2
   Water + Palmitoyl Coenzyme A (N-C16:0 Coenzyme A) → Proton + Coenzyme A + Hexadecanoate (N-C16:0)  (cytosol)
   Note: hydrolysis of acylCoA to release the free fatty acids. One proton added to product side for mass and element balancing.

866. Fatty-Acid- Coenzyme A Ligase (FACOAL170), EC 6.2.1.3
   Adenosine Triphosphate + Coenzyme A + Margaric Acid → Adenosine Monophosphate + Diphosphate + Heptadecanoyl Coenzyme A  (cytosol)
   Genes: ACSL4 or ACSL1 or ACSL3 or ACSL3
   Evidence: PMID 15292367

867. Palmitoyl Coenzyme A Hydrolase (HMR_0238), EC 3.1.2.2
   Water + Heptadecanoyl Coenzyme A → Proton + Coenzyme A + Margaric Acid  (cytosol)
   Genes: ACOT7 or ACOT2 or BAAT or ACOT4 or ACOT1 or ACOT6 or LOC344967

868. Fatty-Acid- Coenzyme A Ligase (FACOAL1821), EC 6.2.1.3
   Adenosine Triphosphate + Coenzyme A + Linoleate → Adenosine Monophosphate + Diphosphate + Linoleic Coenzyme A  (cytosol)
   Genes: ACSL1 or ACSL4 or ACSBG2 or ACSL3
   Evidence: PMID 15292367

869. RE3161 (RE3161C)
   Proton + Linoleic Coenzyme A + Malonyl Coenzyme A → Carbon Dioxide + Coenzyme A + 3-Oxoeicosa-Cis,Cis-11,14-Dienoyl Coenzyme A  (cytosol)
   Genes: ELOVL4 or ELOVL6 or ELOVL5 or ELOVL2
   Evidence: PMID 10970790

870. RE3162 (RE3162C)
   Proton + Nicotinamide Adenine Dinucleotide Phosphate - Reduced + 3-Oxoeicosa-Cis,Cis-11,14-Dienoyl Coenzyme A ⇌ Nicotinamide Adenine Dinucleotide Phosphate + (3S)-Hydroxy-Eicosa-Cis,Cis-11,14-Dienoyl Coenzyme A  (cytosol)
   Evidence: PMID 10970790

871. RE3163 (RE3163C)
   (3S)-Hydroxy-Eicosa-Cis,Cis-11,14-Dienoyl Coenzyme A ⇌ Water + Trans,Cis,Cis-2,11,14-Eicosatrienoyl Coenzyme A  (cytosol)
   Evidence: PMID 10970790

872. RE3164 (RE3164C)
   Proton + Nicotinamide Adenine Dinucleotide Phosphate - Reduced + Trans,Cis,Cis-2,11,14-Eicosatrienoyl Coenzyme A ⇌ Nicotinamide Adenine Dinucleotide Phosphate + (11Z,14Z)-Icosadienoyl Coenzyme A  (cytosol)
   Evidence: PMID 10970790

873. Acylcoa Hydrolase, Cis, Cis-11, 14-Eicosadienoyl Coenzyme A (CE4843HYDc), EC 3.1.2.2
   Water + (11Z,14Z)-Icosadienoyl Coenzyme A → Proton + Coenzyme A + Cis,Cis-11,14-Eicosadienoic Acid  (cytosol)
   Note: hydrolysis of acylCoA to release the free fatty acids. One proton added to product side for mass and element balancing.

874. Palmitoyl Coenzyme A Hydrolase (HMR_0430), EC 3.1.2.2
   Water + (11Z,14Z)-Icosadienoyl Coenzyme A → Proton + Coenzyme A + 11Z,14Z-Eicosadienoic Acid  (cytosol)
   Genes: ACOT7 or ACOT2 or BAAT or ACOT4 or ACOT1 or ACOT6 or LOC344967

875. Hydrolysis of Trans, Cis, Cis-2, 11, 14-Eicosatrienoyl Coenzyme A to Trans, Cis, Cis-2, 11, 14-Eicosatrienoic Acid (EIC21114TRc), EC 3.1.2.2
   Water + Trans,Cis,Cis-2,11,14-Eicosatrienoyl Coenzyme A → Proton + Coenzyme A + Trans,Cis,Cis-2,11,14-Eicosatrienoic Acid  (cytosol)
   Genes: ACOT1 or ACOT7 or ACOT11 or ACOT13
   Evidence: PMID 11755680
   Note: Acyl-CoA thioesterases are a group of enzymes that catalyze the hydrolysis of acyl-CoAs to the free fatty acid and coenzyme A (CoASH), providing the potential to regulate intracellular levels of acyl-CoAs, free fatty acids and CoASH. These enzymes are localized in almost all cellular compartments such as endoplasmic reticulum, cytosol, mitochondrial and peroxisomes. Acyl-CoA thioesterases are highly regulated by peroxisome proliferator-activated receptors (PPARs), and other nutritional factors, which has led to the conclusion that they are involved in lipid metabolism. Cellular locations of th

876. Palmitoyl Coenzyme A Hydrolase (HMR_0398), EC 3.1.2.2
   Water + Linoleic Coenzyme A → Proton + Coenzyme A + Linoleate  (cytosol)
   Genes: ACOT7 or ACOT2 or BAAT or ACOT4 or ACOT1 or ACOT6 or LOC344967

877. Formation of 9 (10)-Epome (C14825c), EC 1.14.14.1
   Oxygen + Proton + Nicotinamide Adenine Dinucleotide Phosphate - Reduced + Linoleate → Water + Nicotinamide Adenine Dinucleotide Phosphate + 9,10-Epoxyoctadecenoic acid (9(10)-EpOME)  (cytosol)
   Genes: CYP2D6
   Evidence: PMID 21962087
   Note: smiley solution for gap filling

878. Fatty-Acid- Coenzyme A Ligase (FACOAL1822), EC 6.2.1.3
   Adenosine Triphosphate + Coenzyme A + Linoelaidic Acid (All Trans C18:2) → Adenosine Monophosphate + Diphosphate + (6Z,9Z)-Octadecadienoyl Coenzyme A  (cytosol)
   Genes: ACSL1
   Evidence: PMID 15292367

879. Palmitoyl Coenzyme A Hydrolase (HMR_0276), EC 3.1.2.2
   Water + (6Z,9Z)-Octadecadienoyl Coenzyme A → Proton + Coenzyme A + Linoelaidic Acid (All Trans C18:2)  (cytosol)
   Genes: ACOT7 or ACOT2 or BAAT or ACOT4 or ACOT1 or ACOT6 or LOC344967

880. Fatty-Acid- Coenzyme A Ligase (FACOAL1831), EC 6.2.1.3
   Adenosine Triphosphate + Coenzyme A + Gamma-Linolenate → Adenosine Monophosphate + Diphosphate + Gamma-Linolenoyl Coenzyme A  (cytosol)
   Genes: ACSL1 or ACSL4 or ACSL3 or ACSBG2 or ACSL6 or ACSL5
   Evidence: PMID 15292367

881. RE3103 (RE3103C), EC 1.13.11.31
   Proton + Gamma-Linolenoyl Coenzyme A + Malonyl Coenzyme A → Carbon Dioxide + Coenzyme A + 3-Oxo-Dihomo-Gama-Linolenoyl Coenzyme A  (cytosol)
   Genes: ELOVL4 or ELOVL6 or ELOVL5 or ELOVL2
   Evidence: PMID 10970790

882. Palmitoyl Coenzyme A Hydrolase (HMR_0402), EC 3.1.2.2
   Water + Gamma-Linolenoyl Coenzyme A → Proton + Coenzyme A + Gamma-Linolenate  (cytosol)
   Genes: ACOT7 or ACOT2 or BAAT or ACOT4 or ACOT1 or ACOT6 or LOC344967

883. Fatty-Acid- Coenzyme A Ligase (FACOAL184), EC 6.2.1.3
   Adenosine Triphosphate + Coenzyme A + Stearidonic Acid C18:4, N-3 → Adenosine Monophosphate + Diphosphate + Stearidonoyl Coenzyme A  (cytosol)
   Genes: ACSL1
   Evidence: PMID 15292367

884. RE3110 (RE3110C), EC 3.3.2.9
   Proton + Stearidonoyl Coenzyme A + Malonyl Coenzyme A → Carbon Dioxide + Coenzyme A + 3-Keto-Eicosa-8,11,14,17-All-Cis-Tetraenoyl Coenzyme A  (cytosol)
   Genes: ELOVL4 or ELOVL6 or ELOVL5 or ELOVL2
   Evidence: PMID 10970790

885. RE3112 (RE3112C), EC 1.13.11.34
   Proton + Nicotinamide Adenine Dinucleotide Phosphate - Reduced + 3-Keto-Eicosa-8,11,14,17-All-Cis-Tetraenoyl Coenzyme A ⇌ Nicotinamide Adenine Dinucleotide Phosphate + 3(S)-Hydroxy-All-Cis-8,11,14,17-Eicosatetraenoyl Coenzyme A  (cytosol)
   Evidence: PMID 10970790

886. RE3113 (RE3113C), EC 1.2.1.36
   3(S)-Hydroxy-All-Cis-8,11,14,17-Eicosatetraenoyl Coenzyme A ⇌ Water + Eicosa-2E,8Z,11Z,14Z,17Z-Pentaenoyl Coenzyme A  (cytosol)
   Evidence: PMID 10970790

887. RE3106 (RE3106C), EC 3.3.2.9
   Proton + Nicotinamide Adenine Dinucleotide Phosphate - Reduced + Eicosa-2E,8Z,11Z,14Z,17Z-Pentaenoyl Coenzyme A ⇌ Nicotinamide Adenine Dinucleotide Phosphate + (8Z,11Z,14Z,17Z)-Eicosatetraenoyl Coenzyme A  (cytosol)
   Evidence: PMID 10970790

888. RE3170 (RE3170C)
   Proton + (8Z,11Z,14Z,17Z)-Eicosatetraenoyl Coenzyme A + Malonyl Coenzyme A → Carbon Dioxide + Coenzyme A + 3-Oxo-Docosa-10,13,16,19-All-Cis-Tetraenoyl Coenzyme A  (cytosol)
   Genes: ELOVL4 or ELOVL6 or ELOVL5 or ELOVL2
   Evidence: PMID 10970790

889. RE3171 (RE3171C), EC 1.3.3.6
   Proton + Nicotinamide Adenine Dinucleotide Phosphate - Reduced + 3-Oxo-Docosa-10,13,16,19-All-Cis-Tetraenoyl Coenzyme A ⇌ Nicotinamide Adenine Dinucleotide Phosphate + 3(S)-Hydroxy-Docosa-10,13,16,19-All-Cis-Tetraenoyl Coenzyme A  (cytosol)
   Evidence: PMID 10970790

890. RE3172 (RE3172C), EC 6.2.1.3
   3(S)-Hydroxy-Docosa-10,13,16,19-All-Cis-Tetraenoyl Coenzyme A ⇌ Water + Trans,Cis,Cis,Cis,Cis-2,10,13,16,19-Docosapentaenoyl Coenzyme A  (cytosol)
   Evidence: PMID 10970790

891. RE3169 (RE3169C), EC 4.2.1.17
   Proton + Nicotinamide Adenine Dinucleotide Phosphate - Reduced + Trans,Cis,Cis,Cis,Cis-2,10,13,16,19-Docosapentaenoyl Coenzyme A ⇌ Nicotinamide Adenine Dinucleotide Phosphate + 10Z,13Z,16Z,19Z-Docosatetraenoyl Coenzyme A  (cytosol)
   Evidence: PMID 10970790

892. RE3174 (RE3174C)
   Proton + Malonyl Coenzyme A + 10Z,13Z,16Z,19Z-Docosatetraenoyl Coenzyme A → Carbon Dioxide + Coenzyme A + 3-Oxo-Tetracosa-12,15,18,21-All-Cis-Tetraenoyl Coenzyme A  (cytosol)
   Genes: ELOVL4 or ELOVL6 or ELOVL5 or ELOVL2
   Evidence: PMID 10970790

893. Palmitoyl Coenzyme A Hydrolase (HMR_0390), EC 3.1.2.2
   Water + 10Z,13Z,16Z,19Z-Docosatetraenoyl Coenzyme A → Proton + Coenzyme A + 10Z,13Z,16Z,19Z-Docosatetraenoic Acid  (cytosol)
   Genes: ACOT7 or ACOT2 or BAAT or ACOT4 or ACOT1 or ACOT6 or LOC344967

894. Palmitoyl Coenzyme A Hydrolase (HMR_0358), EC 3.1.2.2
   Water + (8Z,11Z,14Z,17Z)-Eicosatetraenoyl Coenzyme A → Proton + Coenzyme A + Omega-3-Arachidonic Acid  (cytosol)
   Genes: ACOT7 or ACOT2 or BAAT or ACOT4 or ACOT1 or ACOT6 or LOC344967

895. Fatty-Acid- Coenzyme A Ligase (FACOAL2042), EC 6.2.1.3
   Adenosine Triphosphate + Coenzyme A + Omega-3-Arachidonic Acid → Adenosine Monophosphate + Diphosphate + (8Z,11Z,14Z,17Z)-Eicosatetraenoyl Coenzyme A  (cytosol)
   Genes: ACSL1
   Evidence: PMID 15292367
   Note: rev version  so additional rxn doesn't need to be added to "unload" AA alternate to arachidonic acid (n-3 rather than n-6) NJ

896. Palmitoyl Coenzyme A Hydrolase (HMR_0354), EC 3.1.2.2
   Water + Stearidonoyl Coenzyme A → Proton + Coenzyme A + Stearidonic Acid C18:4, N-3  (cytosol)
   Genes: ACOT7 or ACOT2 or BAAT or ACOT4 or ACOT1 or ACOT6 or LOC344967

897. Long-Chain-Fatty-Acid---Coa Ligase (r1254), EC 6.2.1.3
   8 Proton + Adenosine Triphosphate + Coenzyme A + Stearidonic Acid C18:4, N-3 → Adenosine Monophosphate + Diphosphate + Stearoyl Coenzyme A (N-C18:0 Coenzyme A)  (cytosol)
   Genes: ACSL4 or ACSL3 or ACSBG2 or SLC27A2 or ACSL1 or ACSL6 or ACSL5
   Evidence: PMID 8584017

898. Fatty-Acid- Coenzyme A Ligase (FACOAL204), EC 6.2.1.3
   Adenosine Triphosphate + Coenzyme A + Arachidonate → Adenosine Monophosphate + Diphosphate + Arachidonoyl Coenzyme A  (cytosol)
   Genes: ACSL3 or ACSL3 or ACSL1 or ACSL4 or ACSL4 or ACSBG2
   Evidence: PMID 15292367
   Note: rev version  so additional rxn doesn't need to be added to "unload" AA NJ. Merged GPR from FACOAL204 and FACOAL204i - (May 2011) IT

899. RE3151 (RE3151C), EC 1.1.1.145
   Proton + Arachidonoyl Coenzyme A + Malonyl Coenzyme A → Carbon Dioxide + Coenzyme A + 3-Oxo-Docosa-7,10,13,16-All-Cis-Tetraenoyl Coenzyme A  (cytosol)
   Genes: ELOVL4 or ELOVL6 or ELOVL5 or ELOVL2
   Evidence: PMID 10970790

900. RE3152 (RE3152C), EC 1.1.1.145
   Proton + Nicotinamide Adenine Dinucleotide Phosphate - Reduced + 3-Oxo-Docosa-7,10,13,16-All-Cis-Tetraenoyl Coenzyme A ⇌ Nicotinamide Adenine Dinucleotide Phosphate + 3(S)-Hydroxy-Docosa-7,10,13,16-All-Cis-Tetraenoyl Coenzyme A  (cytosol)
   Evidence: PMID 10970790

901. RE3153 (RE3153C)
   3(S)-Hydroxy-Docosa-7,10,13,16-All-Cis-Tetraenoyl Coenzyme A ⇌ Water + 2E,7Z,10Z,13Z,16Z-Docosapentaenoyl Coenzyme A  (cytosol)
   Evidence: PMID 10970790

902. Palmitoyl Coenzyme A Hydrolase (HMR_0410), EC 3.1.2.2
   Water + Arachidonoyl Coenzyme A → Proton + Coenzyme A + Arachidonate  (cytosol)
   Genes: ACOT7 or ACOT2 or BAAT or ACOT4 or ACOT1 or ACOT6 or LOC344967

903. Fatty-Acid- Coenzyme A Ligase (FACOAL205), EC 6.2.1.3
   Adenosine Triphosphate + Coenzyme A + Timnodonic Acid C20:5, N-3 → Adenosine Monophosphate + Diphosphate + Eicosa-5,8,11,14,17-All-Cis-Pentaenoyl Coenzyme A  (cytosol)
   Genes: ACSL1
   Evidence: PMID 15292367

904. RE3120 (RE3120C)
   Proton + Eicosa-5,8,11,14,17-All-Cis-Pentaenoyl Coenzyme A + Malonyl Coenzyme A → Carbon Dioxide + Coenzyme A + 3-Oxo-Docosa-7,10,13,16,19-All-Cis-Pentaenoyl Coenzyme A  (cytosol)
   Genes: ELOVL4 or ELOVL6 or ELOVL5 or ELOVL2
   Evidence: PMID 10970790

905. RE3121 (RE3121C), EC 6.2.1.3
   Proton + Nicotinamide Adenine Dinucleotide Phosphate - Reduced + 3-Oxo-Docosa-7,10,13,16,19-All-Cis-Pentaenoyl Coenzyme A ⇌ Nicotinamide Adenine Dinucleotide Phosphate + 3(S)-Hydroxy-Docosa-7,10,13,16,19-All-Cis-Pentaenoyl Coenzyme A  (cytosol)
   Evidence: PMID 10970790

906. RE3122 (RE3122C), EC 6.2.1.24
   3(S)-Hydroxy-Docosa-7,10,13,16,19-All-Cis-Pentaenoyl Coenzyme A ⇌ Water + 2-Trans-7,10,13,16,19-All-Cis-Docosahexaenoyl Coenzyme A  (cytosol)
   Evidence: PMID 10970790

907. RE3119 (RE3119C)
   Proton + Nicotinamide Adenine Dinucleotide Phosphate - Reduced + 2-Trans-7,10,13,16,19-All-Cis-Docosahexaenoyl Coenzyme A ⇌ Nicotinamide Adenine Dinucleotide Phosphate + Docosa-7,10,13,16,19-All-Cis-Pentaenoyl Coenzyme A  (cytosol)
   Evidence: PMID 10970790

908. Palmitoyl Coenzyme A Hydrolase (HMR_0366), EC 3.1.2.2
   Water + Docosa-7,10,13,16,19-All-Cis-Pentaenoyl Coenzyme A → Proton + Coenzyme A + Docosapentaenoic Acid  (cytosol)
   Genes: ACOT7 or ACOT2 or BAAT or ACOT4 or ACOT1 or ACOT6 or LOC344967

909. Fatty-Acid- Coenzyme A Ligase (FACOAL2252), EC 6.2.1.3
   Adenosine Triphosphate + Coenzyme A + Docosapentaenoic Acid → Adenosine Monophosphate + Diphosphate + Docosa-7,10,13,16,19-All-Cis-Pentaenoyl Coenzyme A  (cytosol)
   Genes: ACSL1
   Evidence: PMID 15292367

910. Palmitoyl Coenzyme A Hydrolase (HMR_0362), EC 3.1.2.2
   Water + Eicosa-5,8,11,14,17-All-Cis-Pentaenoyl Coenzyme A → Proton + Coenzyme A + Timnodonic Acid C20:5, N-3  (cytosol)
   Genes: ACOT7 or ACOT2 or BAAT or ACOT4 or ACOT1 or ACOT6 or LOC344967

911. Fatty-Acid- Coenzyme A Ligase (FACOAL224), EC 6.2.1.3
   Adenosine Triphosphate + Coenzyme A + Adrenic Acid → Adenosine Monophosphate + Diphosphate + Adrenoyl Coenzyme A  (cytosol)
   Genes: ACSL1
   Evidence: PMID 15292367

912. Palmitoyl Coenzyme A Hydrolase (HMR_0414), EC 3.1.2.2
   Water + Adrenoyl Coenzyme A → Proton + Coenzyme A + Adrenic Acid  (cytosol)
   Genes: ACOT7 or ACOT2 or BAAT or ACOT4 or ACOT1 or ACOT6 or LOC344967

913. Fatty-Acid- Coenzyme A Ligase (FACOAL2251), EC 6.2.1.3
   Adenosine Triphosphate + Coenzyme A + (4Z,7Z,10Z,13Z,16Z)-Docosa-4,7,10,13,16-Pentaenoic Acid → Adenosine Monophosphate + Diphosphate + (4Z,7Z,10Z,13Z,16Z)-Docosapentaenoyl Coenzyme A  (cytosol)
   Genes: ACSL1
   Evidence: PMID 15292367

914. Palmitoyl Coenzyme A Hydrolase (HMR_0426), EC 3.1.2.2
   Water + (4Z,7Z,10Z,13Z,16Z)-Docosapentaenoyl Coenzyme A → Proton + Coenzyme A + (4Z,7Z,10Z,13Z,16Z)-Docosa-4,7,10,13,16-Pentaenoic Acid  (cytosol)
   Genes: ACOT7 or ACOT2 or BAAT or ACOT4 or ACOT1 or ACOT6 or LOC344967

915. Fatty-Acid- Coenzyme A Ligase (FACOAL226), EC 6.2.1.3
   Adenosine Triphosphate + Coenzyme A + Cervonic Acid, C22:6 N-3 → Adenosine Monophosphate + Diphosphate + Cervonyl Coenzyme A  (cytosol)
   Genes: ACSL1
   Evidence: PMID 15292367

916. Palmitoyl Coenzyme A Hydrolase (HMR_0378), EC 3.1.2.2
   Water + Cervonyl Coenzyme A → Proton + Coenzyme A + Cervonic Acid, C22:6 N-3  (cytosol)
   Genes: ACOT7 or ACOT2 or BAAT or ACOT4 or ACOT1 or ACOT6 or LOC344967

917. Fatty-Acid- Coenzyme A Ligase (FACOAL244_1), EC 6.2.1.3
   Adenosine Triphosphate + Coenzyme A + 9Z,12Z,15Z,18Z-Tetracosatetraenoic Acid → Adenosine Monophosphate + Diphosphate + (9Z,12Z,15Z,18Z)-Tetracosatetraenoyl Coenzyme A  (cytosol)
   Genes: ACSL1
   Evidence: PMID 15292367

918. Palmitoyl Coenzyme A Hydrolase (HMR_0418), EC 3.1.2.2
   Water + (9Z,12Z,15Z,18Z)-Tetracosatetraenoyl Coenzyme A → Proton + Coenzyme A + 9Z,12Z,15Z,18Z-Tetracosatetraenoic Acid  (cytosol)
   Genes: ACOT7 or ACOT2 or BAAT or ACOT4 or ACOT1 or ACOT6 or LOC344967

919. Fatty-Acid- Coenzyme A Ligase (FACOAL245_1), EC 6.2.1.3
   Adenosine Triphosphate + Coenzyme A + 6Z,9Z,12Z,15Z,18Z-Tetracosapentaenoic Acid → Adenosine Monophosphate + Diphosphate + Tetracosa-6,9,12,15,18-All-Cis-Pentaenoyl Coenzyme A  (cytosol)
   Genes: ACSL1
   Evidence: PMID 15292367

920. Palmitoyl Coenzyme A Hydrolase (HMR_0422), EC 3.1.2.2
   Water + Tetracosa-6,9,12,15,18-All-Cis-Pentaenoyl Coenzyme A → Proton + Coenzyme A + 6Z,9Z,12Z,15Z,18Z-Tetracosapentaenoic Acid  (cytosol)
   Genes: ACOT7 or ACOT2 or BAAT or ACOT4 or ACOT1 or ACOT6 or LOC344967

921. Fatty-Acid- Coenzyme A Ligase (FACOAL245_2), EC 6.2.1.3
   Adenosine Triphosphate + Coenzyme A + 9Z,12Z,15Z,18Z,21Z-Tetracosapentaenoic Acid → Adenosine Monophosphate + Diphosphate + (9Z,12Z,15Z,18Z,21Z)-Tetracosapentaenoyl Coenzyme A  (cytosol)
   Genes: ACSL1
   Evidence: PMID 15292367

922. Palmitoyl Coenzyme A Hydrolase (HMR_0370), EC 3.1.2.2
   Water + (9Z,12Z,15Z,18Z,21Z)-Tetracosapentaenoyl Coenzyme A → Proton + Coenzyme A + 9Z,12Z,15Z,18Z,21Z-Tetracosapentaenoic Acid  (cytosol)
   Genes: ACOT7 or ACOT2 or BAAT or ACOT4 or ACOT1 or ACOT6 or LOC344967

923. Fatty-Acid- Coenzyme A Ligase (FACOAL246_1), EC 6.2.1.3
   Adenosine Triphosphate + Coenzyme A + 6Z,9Z,12Z,15Z,18Z,21Z-Tetracosahexaenoic Acid → Adenosine Monophosphate + Diphosphate + Tetracosa-6,9,12,15,18,21-All-Cis-Hexaenoyl Coenzyme A  (cytosol)
   Genes: ACSL1
   Evidence: PMID 15292367

924. Palmitoyl Coenzyme A Hydrolase (HMR_0374), EC 3.1.2.2
   Water + Tetracosa-6,9,12,15,18,21-All-Cis-Hexaenoyl Coenzyme A → Proton + Coenzyme A + 6Z,9Z,12Z,15Z,18Z,21Z-Tetracosahexaenoic Acid  (cytosol)
   Genes: ACOT7 or ACOT2 or BAAT or ACOT4 or ACOT1 or ACOT6 or LOC344967

925. Fatty-Acid- Coenzyme A Ligase (N-C26:0) (FACOAL260), EC 6.2.1.3
   Adenosine Triphosphate + Coenzyme A + Cerotic Acid → Adenosine Monophosphate + Diphosphate + Hexacosanoyl Coenzyme A  (cytosol)
   Genes: ACSL1
   Evidence: PMID 15292367
   Note: cytoplasmic version -NJ

926. Palmitoyl Coenzyme A Hydrolase (HMR_0342), EC 3.1.2.2
   Water + Hexacosanoyl Coenzyme A → Proton + Coenzyme A + Cerotic Acid  (cytosol)
   Genes: ACOT7 or ACOT2 or BAAT or ACOT4 or ACOT1 or ACOT6 or LOC344967

927. 2-Hydroxyphytanoyl Coenzyme A Lyase (HPCLx), EC 4.1.2
   2-Hydroxyphytanoyl Coenzyme A → Formyl Coenzyme A + Pristanal  (peroxisome)
   Genes: HYAL6P
   Evidence: PMID 10468558
   Note: pristanal is the fatty aldehyde analog of pristanic acid Catalyzes a carbon-carbon cleavage reaction; cleaves a 2-hydroxy-3-methylacyl-CoA into formyl-CoA and a 2-methyl-branched fatty aldehyde. NJ

928. Long-Chain-Aldehyde Dehydrogenase (RE3073X), EC 1.2.1.48
   Nicotinamide Adenine Dinucleotide + Water + Pristanal ⇌ 2 Proton + Nicotinamide Adenine Dinucleotide - Reduced + Pristanic Acid  (peroxisome)
   Evidence: PMID 11356164, 9662422

929. Long-Chain-Fatty-Acid- Coenzyme A Ligase (RE3074X), EC 6.2.1.3
   Coenzyme A + Adenosine Triphosphate + Pristanic Acid → Adenosine Monophosphate + Diphosphate + (2S)-Pristanoyl Coenzyme A  (peroxisome)
   Genes: SLC27A2 or ACSL4 or ACSL3 or ACSL1 or ACSL5 or ACSL6
   Evidence: PMID 11060359, 11356164
   Note: IT - fixed proton

930. Alpha-Methylacyl Coenzyme A Racemase (RE2759X), EC 5.1.99.4
   (2S)-Pristanoyl Coenzyme A ⇌ (2R)-Pristanoyl Coenzyme A  (peroxisome)
   Genes: AMACR
   Evidence: PMID 11060344, 11060359

931. Alpha-Methylacyl Coenzyme A Racemase (HMR_3491), EC 5.1.99.4
   (2R)-Pristanoyl Coenzyme A ⇌ Pristanoyl Coenzyme A  (peroxisome)
   Genes: AMACR
   Evidence: PMID 11060344, 11060359, 7649182

932. Peroxisomal Lumped Long Chain Fatty Acid Oxidation (PEROXx), EC 3.1.4.17
   3 Nicotinamide Adenine Dinucleotide + 3 Coenzyme A + 2 Oxygen + 3 Water + Pristanoyl Coenzyme A → 3 Proton + 3 Nicotinamide Adenine Dinucleotide - Reduced + Acetyl Coenzyme A + 2 Hydrogen Peroxide + 4,8 Dimethylnonanoyl Coenzyme A + 2 Propanoyl Coenzyme A  (peroxisome)
   Genes: HSD17B4 and ACOX3 and ACAA1 and EHHADH
   Evidence: PMID 11591435, 12814641, 15599942, 1679347, 7487879, 8188243
   Note: lumped peroxisomal alpha and beta oxidation pristanoyl-CoA -> 4,8 diemthylnonanoyl-CoA (result of compound not known) stoichiometry for O2 is questionable at present no fad in peroxisome - 1st step of beta ox is acyl-co oxidase (not reductase) NJ

933. Peroxisomal Acyl Coenzyme A Thioesterase (PTE3x)
   Water + Pristanoyl Coenzyme A → Proton + Coenzyme A + Pristanic Acid  (peroxisome)
   Genes: ACOT2
   Evidence: PMID 10944470

934. RE3079X, EC 1.14.13.30
   Coenzyme A + Adenosine Triphosphate + Pristanic Acid → Adenosine Monophosphate + Diphosphate + (2R)-Pristanoyl Coenzyme A  (peroxisome)
   Genes: SLC27A2
   Evidence: PMID 11356164
   Note: IT - fixed proton

935. Fatty Acid Activation (C15), Peroxisomal (FAOXC15ATPx)
   Coenzyme A + Adenosine Triphosphate + Pristanic Acid → Adenosine Monophosphate + Diphosphate + Pristanoyl Coenzyme A  (peroxisome)
   Genes: SLC27A2
   Evidence: PMID 11591435, 10198260

936. Fatty Acid Beta Oxidation (C15Br->C13Br), Peroxisomal (FAOXC15BRC13BRx)
   Nicotinamide Adenine Dinucleotide + Coenzyme A + Oxygen + Water + Pristanoyl Coenzyme A → Proton + Nicotinamide Adenine Dinucleotide - Reduced + Hydrogen Peroxide + Propanoyl Coenzyme A + 4,8,12-Trimethyl Tridecanoyl Coenzyme A  (peroxisome)
   Genes: ACOX3 and EHHADH and HSD17B4 and ACAA1
   Evidence: PMID 11591435

937. Fatty Acid Beta Oxidation (C13Br->C11Br), Peroxisomal (FAOXC13BRC11BRx)
   Nicotinamide Adenine Dinucleotide + Coenzyme A + Oxygen + Water + 4,8,12-Trimethyl Tridecanoyl Coenzyme A → Proton + Nicotinamide Adenine Dinucleotide - Reduced + Acetyl Coenzyme A + Hydrogen Peroxide + 2,6,10-Trimethyl Undecanoyl Coenzyme A  (peroxisome)
   Genes: ACOX3 and EHHADH and HSD17B4 and ACAA1
   Evidence: PMID 11591435

938. Fatty Acid Beta Oxidation (C11Br->C9Br), Peroxisomal (FAOXC11BRC9BRx)
   Proton + Nicotinamide Adenine Dinucleotide + Coenzyme A + Oxygen + Water + 2,6,10-Trimethyl Undecanoyl Coenzyme A → Nicotinamide Adenine Dinucleotide - Reduced + Hydrogen Peroxide + 4,8 Dimethylnonanoyl Coenzyme A + Propanoyl Coenzyme A  (peroxisome)
   Genes: ACOX3 and EHHADH and HSD17B4 and ACAA1
   Evidence: PMID 11591435
   Note: In Recon 1, the neutral formula for dmnoncoa should be corrected to C32H56N7O17P3S (HMDB11604) and charged formula to C32H52N7O17P3S with -4 as the charge. Therefore the reaction appears unbalanced here.

939. Acyl Coenzyme A Oxidase (RE3086X), EC 1.3.3.6
   Oxygen + (2S)-Pristanoyl Coenzyme A → Hydrogen Peroxide + Trans-2,3-Dehydropristanoyl Coenzyme A  (peroxisome)
   Genes: ACOX3 or ACOX2 or ACOX1
   Evidence: PMID 11356164, 9271077

940. Enoyl Coenzyme A Hydratase (RE3081X), EC 4.2.1.17
   Water + Trans-2,3-Dehydropristanoyl Coenzyme A ⇌ 3(R)-Hydroxy-Pristanoyl Coenzyme A  (peroxisome)
   Genes: EHHADH
   Evidence: PMID 11060359

941. 3-Hydroxyacyl Coenzyme A Dehydrogenase (RE3082X), EC 1.1.1.35
   Nicotinamide Adenine Dinucleotide + 3(R)-Hydroxy-Pristanoyl Coenzyme A ⇌ Proton + Nicotinamide Adenine Dinucleotide - Reduced + 3-Oxopristanoyl Coenzyme A  (peroxisome)
   Genes: HSD17B4 or EHHADH
   Evidence: PMID 11060359

942. 4, 8, 12-Trimethyltridecanoyl Coenzyme A:Propanoyl Coenzyme A C2-4, 8, 12-Trimethyltridecanoyltransferase (HMR_3505), EC 2.3.1.154
   Coenzyme A + 3-Oxopristanoyl Coenzyme A → Propanoyl Coenzyme A + 4,8,12-Trimethyl Tridecanoyl Coenzyme A  (peroxisome)
   Genes: ACAA1 or MYO5B
   Evidence: PMID 10706581, 16685654
   KEGG R05330

943. Malonyl Coenzyme A Decarboxylase Cytoplasmic (MCD), EC 4.1.1.9
   Proton + Malonyl Coenzyme A → Carbon Dioxide + Acetyl Coenzyme A  (cytosol)
   Genes: MLYCD

944. Acetyl Coenzyme A Carboxylase (ACCOAC), EC 6.4.1.2
   Adenosine Triphosphate + Bicarbonate + Acetyl Coenzyme A → Proton + Adenosine Diphosphate + Orthophosphate + Malonyl Coenzyme A  (cytosol)
   Genes: ACACA or ACACA or (ACACA and ACACB) or (ACACA and ACACB) or ACACA or (ACACB and ACACA) or (ACACA and ACACB) or ACACA or (ACACA and ACACB) or ACACA

945. Phytanoyl Coenzyme A Dioxygenase, Peroxisomal (PHYHx), EC 1.14.11.18
   Oxygen + 2-Oxoglutarate + Phytanoyl Coenzyme A → Carbon Dioxide + 2-Hydroxyphytanoyl Coenzyme A + Succinate  (peroxisome)
   Genes: PHYH
   Evidence: PMID 8954107, 9326940

946. Fatty Acid Alpha Oxidation (2-Hydroxyphytanoyl Coenzyme A) (NADP), Peroxisomal (FAOXC15NADPx)
   Water + 2-Hydroxyphytanoyl Coenzyme A + Nicotinamide Adenine Dinucleotide Phosphate → 2 Proton + Formyl Coenzyme A + Nicotinamide Adenine Dinucleotide Phosphate - Reduced + Pristanic Acid  (peroxisome)
   Genes: HACL1 and ALDH3A2
   Evidence: PMID 11356164, 8144536

947. Fatty Acid Alpha Oxidation (2-Hydroxyphytanoyl Coenzyme A) (NAD), Peroxisomal (FAOXC15NADx)
   Nicotinamide Adenine Dinucleotide + Water + 2-Hydroxyphytanoyl Coenzyme A → 2 Proton + Nicotinamide Adenine Dinucleotide - Reduced + Formyl Coenzyme A + Pristanic Acid  (peroxisome)
   Genes: HACL1 and ALDH3A2
   Evidence: PMID 11591435, 11356164

948. Peroxisomal Acyl Coenzyme A Thioesterase (PTE4x)
   Water + Phytanoyl Coenzyme A → Proton + Coenzyme A + Phytanate  (peroxisome)
   Genes: ACOT2
   Evidence: PMID 10944470

949. Fatty Acid Activation (C16Br), Peroxisomal (FAOXC16BRx)
   Coenzyme A + Adenosine Triphosphate + Phytanate → Adenosine Monophosphate + Diphosphate + Phytanoyl Coenzyme A  (peroxisome)
   Genes: SLC27A2
   Evidence: PMID 11591435

950. Long-Chain-Fatty-Acid---Coa Ligase (r1252), EC 6.2.1.3
   Adenosine Triphosphate + Coenzyme A + Hexadecenoate (N-C16:1) → Adenosine Monophosphate + Diphosphate + Trans-Hexadec-2-Enoyl Coenzyme A  (cytosol)
   Genes: ACSL4 or ACSL3 or ACSBG2 or SLC27A2 or ACSL1 or ACSL6 or ACSL5
   Evidence: PMID 8584017

951. Fatty-Acid- Coenzyme A Ligase (Hexadecenoate) (FACOAL161), EC 3.1.2.14
   Adenosine Triphosphate + Coenzyme A + Hexadecenoate (N-C16:1) → Adenosine Monophosphate + Diphosphate + Palmitoleyl Coenzyme A  (cytosol)
   Genes: ACSL1 or ACSBG2

952. Palmitoyl Coenzyme A Hydrolase (HMR_0230), EC 3.1.2.2
   Water + Palmitoleyl Coenzyme A → Proton + Coenzyme A + Hexadecenoate (N-C16:1)  (cytosol)
   Genes: ACOT7 or ACOT2 or BAAT or ACOT4 or ACOT1 or ACOT6 or LOC344967

Boundary reactions, cytosol, both ways: Decenoyl Coenzyme A; Octenoyl Coenzyme A; Trans-Dodec-2-Enoyl Coenzyme A; Decadienoyl Coenzyme A; Octadecenoyl Coenzyme A; Tetradecadienoyl Coenzyme A; Tetradecenoyl Coenzyme A.

Boundary reactions, extracellular space, both ways: Decanoate (N-C10:0); Cis,Cis-11,14-Eicosadienoic Acid.